Reaction: manganese(II) chloride tetrahydrate [side 1] = manganese(II) chloride tetrahydrate [side 2]
Mass and charge balanced. Transport between compartments.
Compounds:
- manganese(II) chloride tetrahydrate (MNXM157714; chebi:86368), H8Cl2MnO4, charge 0, SMILES Cl[Mn]Cl.[H]O[H].[H]O[H].[H]O[H].[H]O[H]

The same reaction in each source database:
- ModelSEED: Manganese (II) chloride tetrahydrate [inside] = Manganese (II) chloride tetrahydrate [outside]

Names: TrnRxn_cpd30653

Source identifiers: ModelSEED rxn39209
MetaNetX MNXR182812
